L-tryptophan biosynthesis in Karelsulcia muelleri (strain GWSS) (Sulcia muelleri)

Class: Amino-acid biosynthesis

Sub-pathway: L-tryptophan from chorismate
Step 5 of 5: Tryptophan synthase alpha chain, gene trpA (SMGWSS_121), UniProt A8Z5Y2, EC 4.2.1.20
  (1S,2R)-1-C-(indol-3-yl)glycerol 3-phosphate + L-serine = D-glyceraldehyde 3-phosphate + L-tryptophan + H2O [RHEA:10532]
  Evidence for the pathway: by sequence model
